Organism: Homo sapiens
Modification: acetylation

Substrates and sites (the sources may list a subunit or partner of the modifying enzyme):
H4C14: Lys9 [SIGNOR; PMID 20018852]; Lys17 [SIGNOR; PMID 16227571, 20018852]

Enzyme: OGT
Protein name: UDP-N-acetylglucosamine--peptide N-acetylglucosaminyltransferase 110 kDa subunit